Dihydroergocryptine
KEGG drug D07835

[Properties]
- Formula: C32H43N5O5
- Exact mass: 577.3264
- Mol weight: 577.71

[Efficacy]
- Antiparkinsonian, Vasodilator, Dopamine receptor agonist

[Targets]
- DRD2

[Pathways of the targets]
- cAMP signaling pathway (hsa04024)
- Neuroactive ligand-receptor interaction (hsa04080)
- Dopaminergic synapse (hsa04728)

[Class]
- Neuropsychiatric agent
- DG01964  Ergot alkaloid

[Classification]
- Drug groups > Neuropsychiatric agent > DG01964  Ergot alkaloid > DG01329  Dihydroergocryptine
- Target-based classification of drugs > G Protein-coupled receptors > Rhodopsin family > Dopamine > DRD2

[Comment]
- Ergot alkaloid
- Chemical structure group: DG01329

[Cross-references]
- CAS: 25447-66-9
- PubChem: 96024532
- LigandBox: D07835
- NIKKAJI: J2.292F
